Pathway figure: Changes in the proteome of sea urchin Paracentrotus lividus coelomocytes in response to LPS injection into the body cavity
Paper: Changes in the proteome of sea urchin Paracentrotus lividus coelomocytes in response to LPS injection into the body cavity. Luigi Inguglia, et al. PLoS One. 2020;15(2):e0228893. PMC7030939, F8
Automatic matches of the figure's words to Homo sapiens gene names (unchecked): VAMP3, CALR, TLR4, CD14, TLR2, TLR6, SRA1, CD36, RILP, TUBB, MPO, M6PR

Caption: Phagosome pathway as showed by the KEGG database. Proteins in the pathway are depicted by boxes while arrows depict signaling routes. Red stars correspond to modulated proteins, identified by the MS analysis, at 1HPLT ((Hours post LPS treatment), blue stars at 3 HPLT, green stars at 6HPLT and yellow stars at 24HPLT.
